Candidate Homo sapiens genes, from OCR of the figure and alias matching: SIRT3, SLC7A11, GPX4
Candidate Mus musculus genes, from OCR of the figure and alias matching: Sirt3, ac, Slc7a11, Gpx4

Caption: Schematic Illustration of the Mechanism by Which Empagliflozin Inhibits Ferroptosis and Ameliorates Diabetic Cardiomyopathy via the SIRT3-p53/SLC7A11/GPX4 Pathway. T2DM inhibits SLC7A11, promoting ferroptosis and contributing to DCM. EMPA activates SIRT3, which deacetylates and suppresses p53, thereby upregulating SLC7A11 and enhancing GSH synthesis. This reduces lipid peroxidation and ferroptosis via GPX4. SIRT3 also modulates iron metabolism
Paper: Empagliflozin Ameliorates Diabetic Cardiomyopathy by Inhibiting Ferroptosis via SIRT3: Mechanisms and Therapeutic Implications. Taoshan Feng, et al. Antioxidants (Basel). 2026 May;15(5). PMC13203827, F11
Pathway figure: The Mechanism by Which Empagliflozin Inhibits Ferroptosis and Ameliorates Diabetic Cardiomyopathy via the SIRT3-p53/SLC7A11/GPX4 Pathway
